PDR3 regulon (part 3 of 6)
Saccharomyces cerevisiae S288c, YEASTRACT+

Systematic name: YBL005W
Product: drug-responsive transcription factor PDR3
Targets: 6304 genes: 60 with DNA binding evidence, 6301 with expression evidence, 57 with both
Sign: positive means that the factor raises the gene's expression

HSP60, LCB5, RPS28B, NEJ1, YLR269C, DCS1, CMG1, RSO55, YLR282C, ECI1, CTS1, YLR287C, SEC72, YLR294C, ATP14, YLR297W, YHC1, ECM38, YLR302C, MET17, STT4, IMH1, CDC25, YLR311C, ATG39,
SPH1, TAD3, YLR317W, SFH1, VPS65, CWC24, TMA10, CHS5, MID2, RPS25B, YLR338W, SPO77, GAS2, YLR345W, LUG1, ATG33, YLR358C, VPS38, NMD4, GRX8, YLR365W, YLR366W, SSQ1, SMC6, SWC7,
REH1, ART10, ATP10, SFP1, BLS1, CTR3, PUN1, YLR415C, YLR416C, RPN13, ATG17, SPP382, TUS1, TDA5, MAG2, YLR428C, ATG23, CNA1, ECM30, CAR2, RPS1A, ECM7, NGK1, VMA6, HMG2,
PDP3, YLR456W, NBP1, YLR463C, YLR465C, YML133C, COS3, YML131W, ERO1, MSC1, ERG13, PGA3, NDI1, NGL3, ATR1, BUL2, COQ5, YML108W, CAC2, TSL1, ARG81, TAF13, YML096W, RPM2, ALO1,
YML082W, CPR3, TCB3, DAK1, POB3, ITT1, PIF1, NTE1, CMP2, SUR7, GAL80, RSE1, GSF2, YML047W-A, SRC1, NDC1, RCF1, PPZ1, TRM9, UBX2, ERV25, MIN4, YAP1, TRM12, GLO1,
CDC5, MIX17, MVP1, ADI1, CLU1, SOK2, FMS1, MAC1, MSS1, CSI1, FAR8, EIS1, YMR031W-A, ARP9, RCH1, IMP2, CCS1, ARA2, MCM1, NUP116, STB2, FET3, SEN15, ARG7, RIM9,
UBX4, AVO2, TVP18, ABF2, SDD2, YMR075C-A, PDS5, NAM7, SEG1, VBA1, YTA12, YMR090W, AIP1, CTF13, SNZ1, MTG1, YMR099C, SRT1, LAF1, YMR103C, YPK2, PGM2, MYO5, HFD1, EUC1,
MED11, YMR114C, YMR119W-A, YMR122C, NCW1, STO1, POM152, DPI35, NDE1, LDO16, YIM2, YIM1, NUP53, YMR153C-A, AIM36, ATG16, MSS11, MME1, EAR1, YMR173W-A, SIP18, ECM5, MMT1, FPY1, CTL1,
RTP1, HSC82, ICY1, YMR196W, VTI1, CLN1, INP1, YMR206W, MGL2, CEF1, ORA1, PEP5, FUS2, GAD1, GTO3, MLO1, YMR254C, GFD1, ROY1, TIF11, TPS3, YMR262W, PPA2, RRN9, URA10,
ZDS1, DSK2, FCP1, PRM15, YKU70, ABZ2, TDA1, JNM1, YMR294W-A, LCB1, ADE4, YME2, UBP15, YMR304C-A, GLC8, PRE5, YMR316C-B, YMR317W, ADH6, YMR321C, ERR3, YRF1-6, YNL338W, AAD14, RPD3,
PEX6, FIG4, YNL324W, LEM3, VNX1, ABH1, YNL319W, PFS2, ATP11, RFA2, SKP2, MRPS18, MON2, MSB3, CAF40, WSC2, HCH1, ERG24, PRM1, MET2, YNL276C, GOR1, ALP1, LYP1, PDR17,
YIF1, ATX1, DSL1, GIS2, RTC4, TEX1, VPS75, CWC25, SLA2, ATG2, ZWF1, NAR1, LAP3, SIN4, CSL4, PDR16, ELA1, SQS1, ATG4, ADE12, RRG9, VID27, YNL205C, SPS19, NNR1,
YNL195C, YNL193W, CHS1, DUG3, YNL190W, SRP1, SWT21, YNL184C, NPR1, RPS3, TDA7, MDG1, APC1, PSD1, BNI5, YNL165W, PGA1, NSG2, CUZ1, YCK2, PGA2, YNL143C, MEP2, YNL134C, KRE33,
NRK1, FAR11, ESBP6, NMA111, AVT4, MIC27, YNL092W, NST1, SWS2, EOS1, FKH2, MTQ1, ARP5, OCA2, POR1, SLM2, YNL046W, COG6, YNL040W, BDP1, GPI15, NCE103, BCL1, SAM50, PBI2,
LST8, CIT1, ATO2, ATG3, LRO1, PHO91, TIM23, ARE2, YNR025C, CPR8, SSK2, PPG1, SOL1, EGO4, MRPS12, RSM19, HOL1, BIO5, FRE4, YNR061C, YNR065C, YNR068C, BSC5, PDR18, COS10,
YOL166C, PAU20, ENB1, IMA2, HXT11, ZPS1, YOL153C, YOL150C, PEX11, RIB4, YOL134C, GAS4, YOL131W, MDH2, TRM13, HRP1, SMF1, MCH4, MSN1, SKM1, MDY2, INO4, YOL106W, TPT1, PKH2,
YOL099C, SDD3, COQ3, SPO21, MSH2, DUF1, ADH1, ATG34, REX4, DSC2, SDH5, RTG1, MET22, CRT10, GPM3, THI20, DDR2, GAL11, YOL050C, GSH2, NTG2, NGL1, RPP2A, PRE6, YOL037C,
SIL1, YOL029C, YAP7, YOL024W, IFM1, TLG2, ESC8, CMK2, YOL014W, HTZ1, MDM12, COQ10, RPB11, IZH2, ALG6, DNL4, SLG1, YOR008W-B, AUS1, YOR012W, YOR013W, ERP4, YOR019W, HSP10, DDL1,
AHC1, YOR024W, STI1, CIN5, YOR029W, EXO1, PEP12, GLO4, CUE5, WHI2, ETT1, VHS3, SGT1, LPL1, SLD7, YOR062C, RPL3, CYT1, VAM10, YOR072W, SGO1, RTS2, ATX2, DIA2, YVC1,
PTC5, NUP1, CRC1, OST2, PIN2, YOR105W, VAM3, AZF1, CIM1, TRS33, RPT5, RIO1, GCY1, YOR121C, UBP2, IAH1, AFI1, ORT1, YOR131C, IRC14, IDH2, SIA1, ELG1, SPP2, MRPL23,
ATG40, PDR5, SLP1, ISN1, PNS1, SEY1, SWT1, LCB4, MED4, DCI1, GSP2, SPR1, ULS1, PEX27, BFR1, YOR199W, GEP3, PTP2, NPT1, MGM1, YOR218C, ODC2, YOR225W, MKK1, HES1,
YOR238W, YOR248W, TUM1, SEC63, RPT4, DSE3, RBL2, PNT1, YOR268C, PAC1, TPO4, MOD5, CAF20, RFM1, YOR283W, RDL1, RDL2, MPD1, YOR289W, YOR292C, RPS10A, YOR296W, MUM3, MBF1, BUD7,
YOR300W, YOR302W, CPA1, RRG7, SPS4, SFG1, COT1, FAA1, GNT1, LDB19, PRO2, SNC2, YOR331C, YOR343C, TYE7, YOR345C, PUT4, CIN1, MNE1, TFB6, SOG2, MSC6, MRS6, ALD4, YOR376W,
YOR379C, FIT3, FRE5, YOR385W, YOR387C, FDH1, YOR389W, HSP33, ERR1, YRF1-7, YPL278C, YPL277C, ACM1, DIP5, YPL264C, YPL261C, CUB1, BBP1, RPL36B, GYP5, YPL247C, HUT1, CIN2, HSP82, YPL238C,
VMA11, USV1, YPL229W, CET1, ALG5, MMT2, FMP40, SAR1, LEA1, TPK2, AFT2, YPL197C, MIY2, GUP2, POS5, UIP4, YPL185W, CTI6, PPQ1, CBC2, CUP9, TRE1, OYE3, DAP1, MRX4,
SET6, BEM4, PET20, TGS1, PRM4, PEP4, RRD2, PXA1, FRK1, UME1, COX11, SPO19, RNY1, DBP1, YPL114W, PEX25, GDE1, CQD1, YPL108W, YPL102C, SSU1, GLR1, RLM1, YPL088W, YDC1,
YTA6, YPL073C, VPS28, CWC27, ALD6, GRX5, LEE1, KTR6, OAZ1, MNN9, CAM1, YPL039W, PMA2, SRL4, PHO85, ULP1, CTF19, SWI1, HST2, CIP1, MRPS16, TAF3, RET3, RQC2, TFC8,
NCR1, LSP1, ULA1, SNF8, HAT1, YPR003C, SUT2, MRX21, DSS4, MCM4, ATP20, SDD4, EAF3, ATH1, YPR027C, YOP1, APL4, CSR2, NTO1, TIP41, PUF2, THP3, MCM16, YPR050C, TFB4,
YPR059C, YPR064W, ROX1, ISA2, HOS1, SPE3, MED1, NOT5, LTP1, YPR078C, MRL1, YPR089W, RDS3, SYT1, YPR096C, LEC1, SNT309, PRE2, YTH1, GLD1, DBF20, HOB2, CLB2, CLB5, YPR123C,
YLH47, YPR127W, NAT3, TOM5, MSS18, CTF4, YPR136C, MEP3, YPR146C, URN1, TPO3, TDA6, CUR1, MMS1, RHO1, JIP5, YPR170C, BSP1, YPR172W, VPS4, YPR177C, PRP4, SEC23, ATG13, PZF1,
MLC2, RPC82, OPT2, YPR196W, YPR197C, SGE1, ARR1, ARR3, YPR202W, COB, BI3, OLI1, VAR1, SCEI, BDH2, BDH1, CNE1, YAL056C-A, GPB2, ACS1, FLC2, OAF1, SPC72, YAL045C, BOL1,
ERV46, CLN3, CYC3, YAL034C-B, GIP4, FRT2, SAW1, TPD3, SPO7, FUN14, ERP2, YAL004W, VPS8, TFC3, RFA1, PAU7, YAR030C, YAR053W, YAR062W, YAR066W, YAR068W, YAR069C, PHO11, YBL112C, YBL111C,
PAU9, YBL108W, YBL107W-A, MIX23, SRO77, SEA4, RTG3, ECM21, BNA4, YBL096C, YBL094C, MRP21, AVT5, ALG3, PET112, ATG8, YBL077W, SSA3, AAR2, YBL073W, YBL070C, PRS4, YBL065W, PRX1, KIP1,
SKT5, YEL1, IAI11, PTH2, SEC17, MOH1, PRE7, ERD2, MRPL16, POL12, YBL029C-A, YBL029W, YBL028C, RPL19B, LSM2, PEP1, ACH1, YBL012C, NTH2, COQ1, GPI18, UGA2, FLR1, IPP1, YBR013C,
GRX7, MNN2, GAL7, GAL10, SCO2, ETR1, YBR027C, EDS1, PDX3, CSG2, SCO1, CST26, QDR3, ZTA1, FMP23, REG2, YBR053C, YRO2, AKL1, YBR062C, CNM1, ECM2, NRG2, ALG14, HSP26,
SLM4, ECM33, IST2, KHA1, ARG3, YJL086C, EXO70, ALY2, TAX4, ARP4, PRY1, SMC3, ARG2, YJL070C, YJL068C, YJL067W, MPM1, LOG1, TIM54, YJL052C-A, RTT101, SDH9, GYP6, YJL043W, MHP1,
TAD2, MAD2, ECM19, NFT1, YLL017W, SDC25, YPR204W, YBR219C, YCL019W, YDR034C-C, YDR210C-C, YDR316W-A, LYS20, YER160C, IMP21, YEL076C-A, YER159C-A, YGR161C-D, YGR038C-A, YGR038C-B, YAR010C, YGR109W-A, YGR161C-C, YHL009W-B, YHL009W-A,
YJR027W, YJR028W, YJR026W, YLR035C-A, HSK3, YLR157C-A, YLR227W-B, YLR227W-A, YML039W, YML040W, YMR045C, YNL284C-A, YOL103W-B, YOL103W-A, YOR142W-A, YOR192C-A, YOR343W-A, YRF1-8, YPL257W-A, YPL257W-B, YPR137C-B, YPR137C-A, YPR158C-C, YBR012W-A, YBL101W-B,
YBR012W-B, YHR214C-B, YHR214C-C, YLR410W-B, YML045W-A, YMR051C, YOR192C-B, YIL082W, YLR154W-A, YLR434C

Microarray analysis - WT vs TF Deletion (indirect evidence; Salin 2008, PMID 18627600). Strain BY4742. Condition: Grown in YPD medium at 30 ºC to and A600 of 0.5. Sodium selenite (1 mM) treatment for 80 min. Transcription factor gene deletion. Genes positively regulated (2862):
PAU8, FLO9, YBR089W, NHP6B, YBR096W, YBR099C, FES1, YBR103C-A, VID24, SND3, IML3, CMD1, YSA1, YBR113W, RAD16, LYS2, TKL2, TEF2, MRPL36, PTC4, TPS1, ATG14, OPY1, SHE3, CCZ1,
HSL7, YBR137W, ATG42, ADH5, MRPS9, YSW1, ARA1, APD1, SPP381, IFA38, TOS1, EXO5, TYR1, NPL4, UMP1, YBR174C, SWD3, YBR178W, FZO1, DTR1, YPC1, YBR184W, MBA1, YBR190W, RPL21A,
YBR191W-A, MED8, AIM4, MSI1, KTR4, BEM1, COS111, LDH1, YBR206W, FTH1, ERV15, AME1, NGR1, HPC2, YBP1, ATG12, PYC2, PDB1, TDP1, YBR225W, YBR226C, MCX1, ROT2, OM14, YBR232C,
DAD3, ARC40, VHC1, ABD1, PRP5, THI2, VVS1, YBR242W, ALG7, GPX2, HIS7, SPO23, MRPS5, DUT1, TRS20, MTC4, RIB5, POP4, SHG1, YBR259W, MIC12, SHM1, SLM6, SDH8, HSM3,
UBX7, CHK1, PPS1, PAF1, SAF1, DUG2, MRPL27, SSH1, YBR284W, HAB1, APE3, YBR287W, SNF5, BSD2, CTP1, SUL1, PCA1, PHO89, MAL33, MAL32, YBR300C, PAU24, COS2, VBA3, YCL068C,
HMLALPHA2, HMLALPHA1, YCL065W, CHA1, MRC1, MIC10, PRD1, PEX34, KAR4, PBN1, POF1, EMC1, MGR1, PDI1, YCL041C, YCL042W, GLK1, GID7, GRX1, MXR2, STE50, HIS4, BIK1, FUS1, FRM2,
AGP1, YCL021W-A, BUD3, ILV6, STP22, PGS1, RER1, YCL001W-A, YCL001W-B, YCR001W, MRPL32, YCP4, DFP3, SAT4, ADY2, ADP1, PGK1, YCR013C, CWH43, MAK32, HTL1, HSP30, YCR023C, SLM5, RPS14A,
BUD5, YCR041W, TAF2, YCR049C, ARE1, RSC6, CTR86, TVS1, YCR064C, RAD18, ATG15, CPR4, ERS1, FUB1, PTC6, SRB8, AHC2, CSM1, ABP1, FIG2, KIN82, MSH3, HMRA2, HMRA1, EMA35,
YCR102C, YCR102W-A, PAU3, ADH7, AAD3, YDL247W-A, HXT15, THI13, AAD4, YDL240C-A, PHO13, YPD1, GYP7, GCS1, WHI4, HBT1, FMP45, CDC13, GLE1, HEM3, RTN2, YDL199C, GGC1, ASF2, YDL196W,
UFD2, PPH22, YDL185C-A, VMA1, RPL41A, MRX19, INH1, AIT1, YDL177C, GID12, YDL172C, UGA3, SFA1, NRP1, FAP7, CDC9, YDL162C, ENT1, DHH1, YDL159W-A, MSH5, YDL152W, RPC53, RPN5, LDB17,
COP1, RGT2, ARF2, RDI1, PPH21, SRF1, CDC53, STF1, VCX1, PCL2, CDC48, HNT1, YDL124W, SNA4, HEM25, YDL118W, CYK3, YDL114W-A, ATG20, TMA17, YDL109C, QRI7, QRI1, DUN1, GET3,
BUG1, SNU23, RPN6, YDL094C, UBX3, RAM1, NUR1, YDL086W, YDL085C-A, THI3, RXT3, YET3, CBS1, IDP1, PEX19, UBC9, YDL062W, USO1, PBP4, KNH1, NPC2, FAD1, MTF2, PRP11, YDL041W,
BSC1, GPR1, SLM3, PRP9, ARP2, MRX9, RTK1, YDL023C, GPM2, RPN4, OSH2, ERP3, YDL011C, GRX6, YDL009C, APC11, RPT2, PTC1, MED2, RMD1, NTH1, SNQ2, PSF1, RAD61, YDR015C,
DAD1, FAL1, ATG31, PST2, LYS14, CPP3, ARO3, ENA1, RSM10, NRG1, HEM13, DET1, DBF4, EMC10, TGL2, UBC5, YDR061W, LCB2, AIM7, RRG1, RTR2, OCA6, DOS2, DOA4, IPT1,
TPS2, SED1, SHU2, PET100, VPS41, PDC2, RRP8, UBC13, YDR094W, YDR095C, MSH6, BMH2, TMS1, TMN2, TRS85, YDR112W, PDS1, YDR114C, MRX14, MRPL1, TMA64, YDR124W, SWF1, ARO1, MTC5,
YDR131C, MRX16, YDR133C, RGP1, DOP1, PEX7, KGD2, YDR154C, HOM2, SSY1, SEC5, TAF10, STB3, HMO1, UBC1, SCC2, SAS4, CDC1, UPS3, CCT6, RVB1, HST4, YDR193W, MSS116, REF2,
CAB5, YDR199W, VPS64, RAV2, MSC2, MSS4, GCD6, TCP1, UPC2, AHA1, ADR1, RAD9, GTB1, SIR4, PCF11, COX20, FMN1, MRPL7, SNU56, BUD26, AMD2, PRP28, PEX5, MNN10, TRS23,
VHS1, YDR248C, PAM1, CTA1, RKM4, HSP78, YAP6, DIN7, AKR1, PEX10, CIA1, MSW1, YDR271C, GLO2, YDR274C, PMP3, MTH1, RNH202, MRX10, MGP12, INM2, NSE3, RTT103, YDR290W, SRP101,
SSD1, DPL1, HDA2, MHR1, HNT2, SRB7, TFB1, RAD34, OMS1, HIM1, MCM21, TIM11, YDR327W, SKP1, UBX5, IRC3, SWR1, MRX8, MRPS28, YDR338C, HXT7, HXT6, YDR344C, HXT3, SBE2,
TRR1, EAF1, TFC6, SEM1, XRS2, CTS2, FRQ1, PHO92, BCS1, ATP17, LSM6, SDH6, ARO10, COI1, EFT2, MUS81, CIN10, RVS167, SAC7, IAT4, SPT3, SHE9, RPT3, YDR396W, DIT1,
MRP20, PDR15, TRS120, ADE8, DFM1, YDR413C, YDR415C, HKR1, ARO80, CAD1, DYN2, RPN9, BNA7, CYM1, GPI17, THI74, LRS4, YDR444W, YDR445C, ECM11, RPS18A, PPN1, TSA2, NHX1, PFA5,
TFB3, MFA1, MRPL28, STP1, PKH3, TLG1, UGO1, TRS31, JIP4, PEX29, PHO8, VPS52, VPS72, SLD5, MZM1, SEC20, LCD1, LPP1, PSP1, GMC1, YDR509W, SDH7, EMI1, SLF1, EMI2,
API2, SNA2, APA2, YDR535C, STL1, YDR541C, PAU10, YDR543C, YDR544C, YRF1-1, YEL075W-A, YEL074W, YEL073C, RMD6, DLD3, YEL068C, SIT1, AVT2, PRB1, AFG1, RML2, PAU2, GLY1, YEF1, CYC7,
UTR4, RAD23, UTR5, MTC7, SPF1, YEL028W, VMA3, YEL023C, TIM9, EAF5, UBC8, GLC3, GCN4, YEL008W, MIT1, VAB2, YEA4, WBP1, IRC22, MNN1, SEC3, NTF2, YER010C, PRE1, PRP22,
FAA2, BIM1, AFG3, ISC1, SBH2, GPA2, RPN3, SRB4, CHO1, GAL83, CHZ1, YPT31, ZRG8, YER034W, EDC2, PHM8, HVG1, GLN3, YEN1, ERG28, ACA1, SPO73, ISD11, RSM18, HOM3,
PIC2, HIS1, PET117, ICL1, RRT13, RGI1, ARG56, TDA2, YOS1, PTP3, YER076C, MRX1, ICP55, YER079W, AIM9, GET2, LDM1, AIM10, PTC2, TRP2, IES5, AIM11, PUP3, RAD51, SHC1,
YER097W, UBC6, AST2, SSA4, NUP157, MAM1, FLO8, LSM4, SPR6, AVT6, SCS2, LCP5, VFA1, SAK1, GDI1, RTR1, MAG1, DDI1, LSM5, SCC4, SPI1, YER158C, BUR6, SPT2, RAD4,
GCG1, DNF1, CCA1, ADK2, RAD24, TMT1, BMH1, DMC1, ISC10, FMP10, FAU1, TOG1, PUG1, YER187W, YER188W, YFL068W, YFL066C, YFL065C, COS4, DDI3, SNO3, AAD16, AQY3, DAK2, ALR2,
FMP32, OTU1, LAM5, FET5, YFL040W, YFL032W, AGX1, CAF16, STE2, EPL1, PAU5, LPD1, SMX2, GNA1, MDJ1, HSP12, YFL012W-A, IES1, AUA1, WWM1, CDC4, SEC4, YPI1, RPN11, FAR7,
GCN20, UBP6, CMK1, IGD1, YFR018C, ATG18, ROG3, PES4, LSB3, HIS2, ULI1, ECO1, MET10, RRT5, YFR035C, OSW7, IRC6, DUG1, MRX20, BNA6, RMD8, KGD4, PRE4, RET2, RPN12,
HXK1, YFR054C, YFR056C, IRC7, YFR057W, PAU11, YGL260W, VEL1, MNT2, ADH4, FZF1, RTG2, RMR1, ZIP2, PDE1, DOC1, YGL239C, CSE1, HAP2, TAN1, EMC4, SAP4, OST5, MTC3, SDT1,
COG1, EDC1, NIF3, MDM34, YGL217C, CLG1, YGL214W, SKI8, NCS6, YPT32, SIP2, POX1, KEX1, ARO8, MCM6, EMP24, YGL199C, YIP4, DSD1, YGL193C, COX4, TPN1, MND1, ATG1, MPT5,
YGL177W, SPO74, HUR1, PMR1, CUP2, RAD54, AIM14, YGL159W, ARI1, AMS1, CDC43, PEX14, YGL152C, NUT1, INO80, RPL9A, ROG1, MRF1, HUL5, YGL140C, PCL10, ITC1, YGL132W, RSM23, CWC23,
MET13, MON1, GPG1, COQ8, YGL118C, YGL114W, TAF6, CUE3, MLC1, SEH1, USE1, TOS8, VPS45, PAN2, NBP35, LIF1, YGL088W, MIY3, YGL081W, MPC1, MPS2, YGL074C, AFT1, RPB9, MNP1,
SGF73, ALG2, PYC1, DUO1, PKP2, GEP7, ERV14, YGL052W, MST27, RIM8, RNA15, DST1, YGL041C, HEM2, OCH1, PNC1, VIR1, YGL034C, HOP2, AGA2, CWH41, TRP5, YGL024W, ALK1, CKB1,
JAC1, PDR1, ERG4, SCL1, MPO1, PMC1, COG7, RPN14, ERP6, ERG26, SWC4, TFG2, PRP18, ECT1, STF2, SEC9, YGR011W, EAT1, DPC29, YGR022C, MTL1, YGR026W, MSP1, ERV1, GSC2,
TIM21, RPL26B, CAX4, ACB1, ORM1, YGR039W, NQM1, RME1, UFD1, YGR050C, YGR051C, MCO32, MUP1, LST7, SPR3, COX18, VHT1, GID10, ART5, ROM1, SMD1, MRPL25, PEX8, MRP13, PIL1,
PDC6, CTT1, NNF2, DBF2, RRP46, ASK10, PCP1, GTF1, SRB5, VMA21, VOA1, YGR107W, CLB6, YGR111W, SHY1, YGR114C, YGR115C, YGR117C, RPS23A, COG2, YGR122W, YGR122C-A, ASN2, VSB1, YGR126W,
SYF2, YGR130C, FHN1, PHB1, PEX4, CAF130, LSB1, YGR139W, CBF2, VPS62, BTN2, SKN1, THI4, ECL1, NAT2, GPC1, GTO1, PTI1, RTS3, GTR2, MRPS35, TRS65, CLC1, PEX35, PUS6,
PSD2, MSM1, YIP1, ATF2, PBP1, RNR4, TIM13, YGR182C, QCR9, YGR190C, TDH3, PDX1, XKS1, SNG1, YGR201C, PCT1, ADE3, TDA10, MVB12, CIR1, SER2, TRX2, RTA1, GPI1, CCH1,
CRM1, HSV2, AZR1, YGR226C, DIE2, YGR228W, BNS1, YGR237C, PEX21, YAP1802, YGR242W, MPC3, SDA1, CPD1, SOL4, RIE1, GCN5, PUP2, RAD2, APL6, BUD32, SAY1, YGR266W, FOL2, HUA1,
YGR269W, SLH1, RTT102, RNH70, CAB4, YOR1, BGL2, ERV29, PAU12, COS6, YRF1-3, YHL050C, YHL049C, COS8, ARN2, PAU13, PXP3, DFP4, YHL042W, ARN1, CBP2, YHL037C, MUP3, VMR1, GOS1,
ECM29, WSC4, RIM101, SNF6, RIM4, AIM17, APM2, YLF2, YHL012W, YAP3, YHL008C, SHU1, HSE1, OSH7, NEM1, SOD2, RPL27A, DIA4, VPS29, YSC84, YSC83, ARG4, DED81, YHR020W, MAS2,
THR1, DAP2, YHI9, SLT2, YHR033W, PIH1, DOG2, DOG1, YHK8, SMF2, CUP1-1, YHR054C, CUP1-2, RSC30, PCL5, OSH3, PTC7, YHR078W, SAE3, LAM4, LRP1, SAM35, RTC3, YNG2, MSR1,
AHT1, HXT1, HXT5, GEP4, BIG1, TRR2, CDC12, GGA2, CTM1, ERP5, UBA4, YHR112C, BZZ1, CIA2, EPT1, NDT80, YHR125W, YHS7, YHR131C, ECM14, ARO9, YHR138C, SPS100, YHR139C-A, YHR140W,
MRPL6, PEX28, LIN1, REC104, MPC2, PRP8, CDC23, THP2, MTG2, ATG7, CTR2, FMO1, ROF1, STB5, GND1, SSP1, KOG1, GPI16, PTH1, ERG9, CTF8, LNP1, MDM31, AIM18, AIM46,
PPX1, MNL1, CRG1, FLO5, YHR212C, YHR213W, YHR214W-A, YHR217C, YHR218W, YHR219W, YIL177C, PAU14, YIL175W, VTH1, IMA3, YIL168W, SDL1, SOA1, SUC2, SMU2, COA1, UBP7, GUT2, RRD1, VPR1,
MCM10, ATG32, SSL2, CCT2, REV7, OM45, VHS2, CSM2, MET18, STH1, AYR1, POG1, QDR1, PRM5, HIS5, HPM1, YIL108W, PFK26, MOB1, SHQ1, YIL102C, XBP1, YIL100W, FMC1, FYV10,
BMT5, PRK1, AIM19, CAB2, RCI37, SEC28, RPN2, SER33, SPO22, HOP1, MAM33, YIL067C, RNR3, FIS1, ARC15, YIL059C, VHR1, YIL055C, GPP1, PCL7, NEO1, AGE2, CBR1, TED1, PRM2,
CST6, BCY1, YIL032C, EMA17, YIL028W, EMC5, ATG45, RPB3, VID28, SNL1, BAR1, MNT3, YIL012W, EST3, NAS2, EPS1, INP51, SGN1, AIM21, SQT1, GAT4, VLD1, MET28, FLO11, MRS1,
SEC11, DAL81, INA22, MND2, DAL1, DAL4, DAL2, MGA2, IRC24, HYR1, GTT1, YPS6, PAU15, YIR042C, YIR043C, YIR044C, YJL225C, VTH2, HXT9, YJL218W, IMA5, YJL213W, OPT1, YJL206C, NCE101,
RCY1, YJL202C, MBB1, UBP12, RPL39, BUD19, MNN11, ATP12, PFD1, SWI3, KRE9, RFA3, YJL169W, HAL5, YJL163C, HSP150, YJL156W-A, SSY5, VPS35, INO1, IDS2, ROQ1, TIM17, YAK1, RPB4,
GLG2, TRK1, PBS2, YJL127W-A, SPT10, NIT2, PHO86, ASF1, MDV1, CCT7, GSM1, MEF2, BCK1, YJL027C, RNR2, RRN7, PET130, YJL022W, BBC1, CCT3, MAD3, YJL012C-A, RPC17, YJL009W, YJL007C,
SYS1, COX16, OST1, AVT1, APL1, POL31, MHO1, MET3, SPC1, CAL4, GPI14, YJR015W, ILV3, MDE1, BNA1, RAV1, PET191, MLO127, GEF1, NUP85, POL32, VPS55, SSC1, TAH11, CYC1,
UTR1, ISY1, OSM1, KCH1, CDC8, APS2, ARP3, NPA3, OPI3, HOC1, CDC11, YJR079W, AIM24, YJR084W, TMH11, STE18, YJR087W, EMC2, BIR1, FIP1, YJR096W, AIM25, RSM26, SOD1, ECM27,
LIH1, ABM1, CPA2, YMR1, NNF1, RSM7, YJR114W, DMO1, YJR124C, ENT3, MNS1, XPT1, SGM1, MCM22, PMT4, MGM101, YJR146W, HMS2, BAT2, YJR149W, DAL5, YJR154W, AAD10, YJR157W, SOR1,
YKL225W, PAU16, YKL222C, COS9, SRY1, JEN1, YRA2, TRP3, UBA1, STE6, CBT1, ADD66, EAP1, TOR2, PTK1, MIA40, SDS22, ACP1, CNB1, HYM1, PXA2, FAT3, MTR2, SPE1, STE3,
LST4, ZRT3, TPO5, SNU114, MRPL38, YKL162C-A, YKL162C, ELF1, SRP102, GPM1, NNR2, YKL147C, AVT3, RPT1, MRP8, MRPL31, CMC1, YKL136W, APL2, OCT1, MYO3, PGM1, YPK1, YKL123W, SRP21,
DGR2, VPH2, YKL118W, SBA1, YKL111C, YKL106C-A, AAT1, SEG2, GFA1, APE1, HSL1, MTC2, YKL097C, CWP2, CWP1, YJU3, MBR1, BUD2, YKL091C, MIF2, CYT2, SRX1, HOT13, YKL083W, PSG1,
YKL076C, MUD2, LHS1, OSI1, YKL070W, YNK1, MNR2, MPE1, NUP120, DEF1, ASK1, SFK1, LPX2, PRI2, MMO1, NFU1, PTM1, RGT1, AIM26, YKL036C, UGP1, TUL1, YKL033W-A, TFA1, GPX1,
CDC16, SPT23, MFI2, HCS1, ATP7, PUT3, CCE1, UFD4, MRP17, MET14, VPS1, PAP1, ECM9, MEH1, FOX2, FPT1, MIC60, YKR018C, VPS51, ALY1, RPC37, BCH2, SAP190, SET3, GMH1,
SPO14, YKR033C, DAL80, CAF4, KAE1, GAP1, YKR040C, YKR041W, UTH1, PLN1, YKR047W, TRK2, HFL1, MRS4, YSR3, GLG1, KTR2, OAF3, CCP1, MET1, DRE2, ECM4, HBS1, TVP38, MLP1,
ESL2, PCK1, UBP11, SKG1, SIR1, GEX2, YLL067C, YLL066C, PAU18, AYT1, GTT2, YLL059C, HSU1, JLP1, YLL056C, YCT1, YLL054C, AQY2, FRE6, RNP1, SDH2, UBI4, PRP19, GPI13, RRT7,
TPO1, HSP104, SSA2, POM33, SPA2, KNS1, BPT1, PUF3, YEH1, PSR1, COX17, LMO1, SFI1, DNM1, YLR001C, SSL1, PAM18, TEN1, LOT6, GAT3, PML1, POM34, PSR2, YEH2, UBR2,
SNF7, SED5, YLR030W, SMF3, PAU23, NFG1, FRE8, SPT8, MNL2, REX2, PER33, SND2, SPC3, PET309, YLR076C, FMP25, EMP46, GAA1, ALT1, XDJ1, SUL2, NYV1, HRT3, ICT1, MIM2,
ERG27, YLR101C, APC9, CDC45, SEN2, YLR108C, AHP1, CCW12, CFT2, MSL5, TML25, SRN2, YLR122C, YLR123C, APC2, DCN1, CKI1, SLX4, TIS11, RKM5, SLS1, YLR140W, PUT1, PEP3, YLR149C-A,
YLR152C, ASP3-1, YLR156W, ASP3-2, ASP3-4, YLR161W, YLR162W, MAS1, SHH4, SEC10, UPS2, IDP2, RFX1, YLR177W, TFS1, SWI6, YLR184W, SKG3, ATG26, HCR1, UPS1, NCW2, NMT1, YKE2, COQ9,
YLR202C, MSS51, QRI5, HMX1, ENT2, SEC13, CLB4, ATG38, FRE1, CPR6, YLR217W, COA4, MSC3, CCC1, UCC1, YLR225C, ADY4, YLR232W, EST1, TOP3, YLR235C, FAR10, CSC1, ARV1, CDD1,
IRC20, RCK2, SSP120, SYM1, YLR252W, CQD2, YLR255C, YLR257W, HSP60, LCB5, YPT6, NEJ1, DCS1, CMG1, YSH1, YLR282C, PUT7, ECI1, RPS30A, GUF1, SEC72, YLR294C, YLR296W, YLR297W, YHC1,
ECM38, YLR302C, MET17, STT4, IMH1, YLR311C, SPH1, TAD3, VPS65, PEX30, TMA10, REC102, RPS25B, YLR334C, YLR338W, SPO77, YLR345W, LUG1, ATG33, VPS38, DCR2, NMD4, YLR366W, SSQ1, PSY3,
FBP1, YLR379W, NAM2, SMC6, SWC7, STE23, ART10, COX8, SKI2, BLS1, CTR3, YLR415C, YLR416C, RPN13, ATG17, SPP382, TDA5, MAG2, YLR428C, ATG23, CNA1, ECM30, CAR2, MRPL4, RPS1A,
ECM7, YLR444C, NGK1, VMA6, HMG2, SST2, PDP3, YLR456W, NBP1, YLR460C, YLR463C, YLR465C, YML133C, COS3, YML131W, ERO1, COX14, MSC1, RSC9, ERG13, TUB3, YML122C, NDI1, NGL3, YML116W-A,
ATR1, TAF8, BUL2, COQ5, ZDS2, SEC65, NUP188, CAC2, TSL1, ARG81, TAF13, VPS9, RPM2, YML090W, ALO1, YML082W, CPR3, TCB3, DAK1, POB3, ITT1, ERV41, TEM1, RPS1B, MFT1,
PIF1, NTE1, HUG1, CMP2, YML053C, GAL80, RSE1, GSF2, YML047W-A, PRM6, VPS71, AMD1, YML034C-A, SRC1, RAD52, NDC1, RCF1, PPZ1, TRM9, UBX2, YML012C-A, ERV25, MIN4, YAP1, GIS4,
TRM12, VRL1, CDC5, MVP1, YMR007W, ADI1, ANY1, SEC59, ERG5, SOK2, FMS1, UBC7, MSS1, CSI1, PEX12, EIS1, YMR031W-A, ARP9, RCH1, IMP2, CCS1, SUB1, ARA2, MCM1, NUP116,
YMR052C-A, STB2, SEN15, ARG7, RIM9, AEP1, KAR5, SOV1, UBX4, AVO2, TVP18, ABF2, IRC21, SDD2, YMR075C-A, PDS5, SEG1, PDL32, VBA1, YTA12, YMR090W, SNZ1, MTG1, YMR099C, LAF1,
YMR103C, YPK2, PGM2, SPG4, ILV2, HFD1, MED11, ASI1, YMR119W-A, YMR122C, NCW1, POM152, REC114, RIM11, NDE1, LDO16, SWP1, IMP1, NUP53, YMR153C-A, YMR155W, AIM36, MRPS8, YMR158C-A, ATG16,
HLJ1, MSS11, PAH1, MME1, MLH1, CEP3, DDR48, YMR173W-A, PAI3, ECM5, MMT1, FPY1, CTL1, RTP1, GCV2, RPL36A, ICY1, YMR196W, VTI1, CIK1, YMR206W, MGL2, EFR3, CEF1, ESC1,
UBP8, MRE11, MRPL44, ORA1, TAF7, PEP5, FUS2, BCH1, COA6, RKR1, GAD1, GTO3, HOR7, MLO1, GFD1, ROY1, TPS3, YMR262W, PPA2, URA10, ZDS1, RCE1, DSK2, FCP1, PRM15,
RIT1, YKU70, NGL2, MRPL33, TDA1, JNM1, ADE4, YME2, ADH2, UBP15, PSE1, UPA2, GLC8, ELP6, PRE5, DIA1, YMR316C-B, YMR317W, ADH6, YMR321C, YRF1-6, YNL338W, THI12, AAD14, RPD3,
PEX6, FIG4, YNL324W, LEM3, VNX1, YNL319W, PFS2, PHA2, ATP11, DAL82, RFA2, SKP2, MCK1, MRPS18, YPT11, MON2, YNL296W, MSB3, CAF40, WSC2, HCH1, ERG24, PRM1, MET2, YNL276C,
GOR1, ALP1, LYP1, YNL266W, IST1, PDR17, YIF1, ATX1, DSL1, GIS2, TEX1, RAD50, CWC25, SLA2, ATG2, ZWF1, LAP3, KEX2, SIN4, YNL234W, PDR16, ELA1, SQS1, ATG4, IES2,
VID27, MRX7, RTT106, YNL205C, SPS19, NNR1, WHI3, YNL195C, YNL190W, SWT21, YNL184C, NPR1, PBR1, YNL179C, TDA7, MDG1, APC1, PSD1, BNI5, YNL165W, PGA1, NSG2, CUZ1, PGA2, LSM7,
YNL146W, YNL143C, MEP2, NAM9, EAF7, YNL134C, NRK1, TEP1, FAR11, ESBP6, NMA111, MRP35, TOM70, DCP2, DMA2, YNL115C, YNL108C, AVT4, RAS2, YNL092W, NST1, RHO2, END3, SAL1, SWS2,
FKH2, YNL067W-A, YDJ1, MTQ1, ARP5, YNL058C, POR1, MSG5, SLM2, YNL046W, LAP2, YNL040W, BDP1, GPI15, NCE103, BCL1, SIW14, CRZ1, SAM50, HDA1, YNL018C, PBI2, YNL011C, ASI3, LST8,
CIT1, ATO2, ATG3, LRO1, CSE2, PRP2, PHO91, TIM23, ARE2, YNR021W, YNR025C, CPR8, ALG12, SSK2, PPG1, ABZ1, SOL1, EGO4, MRPS12, RSM19, MSO1, HOL1, BIO5, MNT4, FRE4,
YNR061C, PUL3, YNR064C, YNR065C, YNR066C, YNR068C, BSC5, PDR18, COS10, PAU6, YOL166C, BDS1, PAU20, YOL160W, YOL159C-A, CSS3, ENB1, IMA2, HXT11, HPF1, ZPS1, YOL153C, YOL150C, PEX11, RIB4,
CDC33, RTC1, YOL134C, GAS4, VPS68, TRM13, SMF1, RPL18A, MCH4, RRI2, MSN1, PTH4, SKM1, MSB4, YOL107W, YOL106W, NDJ1, ITR2, TPT1, PKH2, YOL099C, SDD3, COQ3, SPO21, MSH2,
MPD2, MHF1, PHM7, ATG34, DSC2, SDH5, HST1, RTG1, MET22, CRT10, APM4, ARG1, YOL057W, THI20, AIM39, DDR2, GAL11, YOL050C, GSH2, PEX15, PRE6, YOL037C, YOL035C, GAS5, YOL029C,
YAP7, IFM1, TSR4, TOS7, TLG2, ESC8, CMK2, YOL013W-A, MDM12, SIN3, IZH2, PHO80, ALG6, DNL4, SLG1, YOR008W-B, TIR4, YOR012W, YOR013W, ERP4, PET127, YOR019W, HSP10, DDL1, AHC1,
STI1, CIN5, YOR029W, DFG16, HMS1, EXO1, PEP12, GLO4, CUE5, WHI2, TOM6, RSB1, TMC1, YOR053W, VHS3, YOR055W, LPL1, SLD7, YOR062C, CYT1, VAM10, YOR072W, CDC21, SKI7, RTS2,
ATX2, DIA2, LPX1, YVC1, PTC5, CMR2, YOR097C, NUP1, CRC1, YOR102W, PIN2, YOR105W, INP53, YOR111W, CEX1, AZF1, CIM1, TRS33, RPT5, GCY1, YOR121C, PFY1, UBP2, CAT5, IAH1,
RGA1, AFI1, ORT1, YOR131C, BAG7, IRC14, IDH2, SIA1, YOR139C, MDM32, SPP2, MRPL23, ATG40, PDR5, SLP1, NFI1, PUP1, PET123, PNS1, DDP1, SEY1, LCB4, MED4, DCI1, LAS17,
RPS30B, SER1, GSP2, YOR186W, TUF1, SPR1, THI72, PEX27, TOA1, YOR199W, MRM1, HIS3, PTP2, NPT1, MGM1, SPR2, YOR218C, YOR225W, ISU2, MKK1, YOR238W, ABP140, SSP2, DGA1, APC5,
TUM1, OSW1, TRE2, RPT4, RPN8, DSE3, RBL2, PNT1, YOR268C, TPO4, MOD5, YOR277C, HEM4, RFM1, YOR283W, RDL1, MPD1, YOR289W, YPK9, YOR292C, RPS10A, YOR296W, MUM3, MBF1, YOR300W,
YOR302W, CPA1, RRG7, DGK1, SPS4, COT1, FAA1, PMT3, LDB19, PRO2, SNC2, YOR331C, VMA4, YOR333C, KRE5, UBC11, YOR343C, YOR345C, PUT4, CIN1, MNE1, MEK1, TFB6, SOG2, MSC6,
SNX3, HAP5, PIP2, YOR364W, YOR365C, NUD1, ALD4, YOR376W, ATF1, RDR1, FRE3, FIT3, FRE5, YOR385W, YOR387C, FDH1, YOR389W, HSP33, ERR1, YRF1-7, HSP32, FEX2, YPL277C, ACM1, DIP5,
CUB1, APM1, VIK1, GYP5, HUT1, HSP82, YPL238C, VMA11, NSL1, SSO1, USV1, YPL229W, CET1, ALG5, CHP1, MMT2, GRE1, FMP40, PCL8, THI6, LEA1, TPK2, AFT2, YPL197C, OXR1,
MIY2, POS5, UIP4, YPL185W, YPL182C, CTI6, TCO89, CBC2, CUP9, TRE1, OYE3, DAP1, ATG29, SET6, MLH3, BEM4, PRM4, KIP2, PEP4, RRD2, YPL150W, ATG5, PPT2, PXA1, RPL33A,
MKK2, UME1, SPP1, ISU1, COX11, SPO19, KAP120, RNY1, MEI5, DBP1, MRP51, YPL114W, PEX25, GDE1, CQD1, YPL102C, ATG21, INA17, MGR2, PNG1, EEB1, GLR1, RLM1, YPL088W, YDC1,
BRO1, SEN54, RPS9A, YTA6, YPL073C, VPS28, CWC27, ALD6, GRX5, SUR1, LEE1, OAZ1, ARL3, CAM1, VPS16, YPL044C, YPL039W, MET31, SRL4, PHO85, SKS1, ULP1, CTF19, SWI1, HST2,
MRPS16, RET3, RQC2, CHL1, TFC8, NCR1, LSP1, ULA1, HAT1, CIT3, PDH1, YPR003C, HAL1, ICL2, HAA1, MRX21, DSS4, RLF2, ATP20, AGC1, SDD4, EAF3, CCL1, ATH1, YPR027C,
YOP1, APL4, CSR2, ERV2, TIP41, PUF2, THP3, MCM16, YPR050C, TFB4, YPR059C, JID1, FCY1, YPR064W, ROX1, UBA3, ISA2, HOS1, NOT5, LTP1, OPY2, YPR078C, MRL1, GRS2, NVJ2,
YPR092W, RDS3, SYT1, YPR096C, TMH18, MRPL51, SNT309, RPL11A, PRE2, YTH1, RPN7, GLD1, DBF20, RRG8, HOB2, CLB2, CLB5, YPR123C, CTR1, YLH47, YPR126C, YPR127W, YPR130C, NAT3, RPS23B,
TOM5, MSS18, CTF4, YPR136C, MEP3, ASN1, YPR146C, NCE102, YPR150W, SUE1, NCA2, TDA6, CUR1, MET16, YPR170C, BSP1, YPR172W, VPS4, CSA1, DPB2, PRP4, SEC23, SMX3, ATG13, PZF1,
RPC82, HPA2, OPT2, YPR195C, YPR197C, SGE1, ARR1, ARR3, YPR202W, YPR203W, OLI1, Q0144, BDH1, CNE1, YAL056C-A, GPB2, ACS1, FLC2, OAF1, SPC72, YAL045C, BOL1, PTA1, ERV46, CDC24,
CYC3, YAL034C-B, GIP4, SNC1, MYO4, FRT2, SAW1, FUN26, PSK1, TPD3, NTG1, SYN8, CYS3, SWC3, SPO7, FUN14, ERP2, YAL004W, VPS8, TFC3, NUP60, RFA1, CDC15, PAU7, UIP3,
YAR030C, YAR053W, YAR068W, YBL112C, YBL111C, PAU9, YBL108W, YBL107W-A, SRO77, SEA4, RTG3, ECM21, BNA4, YBL096C, MRX3, SCS22, MAP2, MRP21, BOI1, ALG3, PET112, ATG8, YBL077W, SSA3, AAR2,
SEF1, YBL065W, PRX1, KIP1, YEL1, IAI11, SHP1, PTH2, PTC3, SEC17, MOH1, RRT1, PRE7, ERD2, MRPL16, APL3, YBL036C, POL12, RIB1, YBL029C-A, YBL029W, RPL19B, RRN10, RFT1, APN2,
PEP1, FUS3, ACH1, SLA1, LDB7, NTH2, COQ1, RCR1, UGA2, FLR1, IPP1, YBR012C, YBR013C, GRX7, MNN2, GAL7, GAL10, SCO2, OLA1, ETR1, EDS1, PDX3, CSG2, SCO1, CST26,
QDR3, ZTA1, FMP23, REG2, YBR053C, YRO2, MRX18, AKL1, YBR062C, ECM2, TIP1, ALG14, HSP26, SLM4, ECM33, SEC18, UBC4, YBR085C-A, IST2, RFC5, KHA1, ARG3, EXO70, ALY2, ARP4,
PRY1, SMC3, ARG2, YJL070C, UTP18, YJL068C, YJL067W, MPM1, MRPL8, YHC3, PEP8, YJL052C-A, AIM22, SDH9, GYP6, YJL043W, MHP1, MAD2, ECM19, NFT1, YKR104W, YLL017W, YPR204W, YBR219C, YCL019W,
YBL005W-B, YDR034C-C, YDR170W-A, YDR210C-C, CSH1, YDR261C-C, YDR316W-A, YDR365W-B, LYS20, IMP21, YEL076C-A, YER053C-A, YER138C, YGR038C-A, YGR038C-B, YAR010C, YGR109W-A, YHL009W-B, YHL009W-A, YJR027W, YJR028W, YJR026W, YLR157C-B, YLR035C-A, HSK3,
YLR157C-A, YLR227W-B, YLR227W-A, ERI1, YML039W, YMR045C, GIP2, YNL284C-A, YNL284C-B, YOL103W-A, MIP6, YOR142W-B, YOR192C-A, YOR343W-A, YRF1-8, YPL257W-A, YPL257W-B, YPR137C-B, YPR137C-A, YPR158C-C, YPR158W-A, YBL005W-A, YBR012W-A, YBL101W-B, YBR012W-B,
YHR214C-B, YHR214C-C, YLR410W-B, YML045W-A, YMR046C, YMR050C, YMR051C, YNL054W-B, YOR192C-B, YIL082W, YLR154W-A, YLR434C

Microarray analysis - WT vs TF Deletion (indirect evidence; Salin 2008, PMID 18627600). Strain BY4742. Condition: Grown in YPD medium at 30 ºC to and A600 of 0.5. Sodium selenite (1 mM) treatment for 40 min. Transcription factor gene deletion. Genes negatively regulated (2728):
SEO1, YAL066W, YAL064W-B, TDA8, YAL064W, YBR089W, YBR090C, TIM12, PHO3, PHO5, PBY1, RXT2, MMS4, FES1, EXO84, YBR103C-A, YMC2, AIM3, ALG1, CYC8, RAD16, YBR116C, GRS1, YBR124W, OPY1,
CCZ1, AGP2, CKS1, MEC1, YBR138C, BMT2, MAK5, SUP45, ADH5, MRPS9, RTC2, RPB5, CNS1, SLI15, ICS2, AMN1, CDC28, TOS1, EXO5, ARL1, UBS1, POP7, NPL4, SMY2, ECM31,
EHT1, FZO1, DTR1, RPS6B, SMP1, YBR184W, MBA1, PCH2, GDT1, NTC20, RIM2, PGI1, YBR197C, BEM1, LDH1, KTR3, DUR12, MET8, SDS24, PYC2, YBR220C, YBR224W, YBR225W, MCX1, SWC5,
PBP2, ARC40, VHC1, PRP5, AAG1, ERT1, GPX2, ISW1, ENP1, DUT1, SRB6, MTC4, RCF3, RGD1, TAE1, SHM1, YPT10, TSC10, REI1, EFM2, HSM3, RIF1, DPB3, DUG2, MRPL27,
SSH1, APE3, APM3, BSD2, VBA2, MAL31, MAL32, COS2, YCL076W, VBA3, YCL068C, HMLALPHA1, MRC1, KRR1, FYV5, PEX34, SPB1, LRE1, APA1, POF1, YCL046W, YCL041C, SRO9, GFD2, LSB5,
STE50, RRP7, RNQ1, HBN1, YCL023C, YCL021W-A, LEU2, NFS1, DCC1, GBP2, SGF29, CWH36, LDB16, YCL002C, YCL001W-A, CDC10, MRPL32, YCR006C, RVS161, POL4, RBP95, YCR018C-A, MAK31, YCR022C, SLM5,
YCR025C, SYP1, SNT1, ELO2, RBK1, BUD5, MATALPHA2, MATALPHA1, TAF2, YCR043C, PER1, RRT12, BUD23, ARE1, ACL1, CTR86, YIH1, TAH1, TVS1, HCM1, SED4, CPR4, RSA4, SOL2, FUB1,
TRX3, YCR085W, CSM1, YCR087C-A, YCR090C, MSH3, CDC39, CDC50, HMRA2, YCR097W-A, GIT1, YCR099C, YCR101C, PAU3, ADH7, RDS1, COS7, AAD4, YDL241W, LRG1, ADY3, GUD1, MFG1, SSB1, YDL228C,
HO, GCS1, SHS1, YDL221W, GDH2, PRR2, SHR3, UGA4, CWC2, GLE1, YCX1, ACK1, TRM8, MGT1, YDL199C, SEC31, NUS1, RPL35A, UFD2, RBS1, YDL185C-A, RPL41A, INH1, PCL9, DLD2,
GID12, AIR2, DLD1, PAR32, YDL172C, NRP1, YDL162C, DHH1, YDL158C, MSH5, SAS10, YDL152W, RPC53, COP1, YDL144C, CRD1, BPL1, RPL35B, RDI1, SRF1, CDC53, STF1, RPP1B, PCL2, HNT1,
YDL124W, EXP1, HEM25, CYK3, IWR1, TRM3, RRP42, NSE4, QRI1, POL3, SNU23, PMT1, YDL094C, PMT5, RAM1, NUR1, ASM4, LUC7, YDL086W, RPS16B, RPL13A, RPP1A, THI3, MRK1, AHK1,
YET3, YDL071C, PEX19, SYO1, YDL062W, RPS29B, TSR1, RAD59, MBP1, MCH1, SLC1, LHP1, STP4, FAD1, SIR2, BSC1, PUS9, DBP10, PRP9, MPS1, YDL026W, RTK1, DIA3, GPD1, GPM2,
OSH2, YDL016C, TSC13, NOP1, SLX5, YDL011C, GRX6, YDL009C, ATP16, MCD1, RCR2, RAD57, RPL4B, GCV1, SES1, RPS11A, REG1, PST2, MRH1, YDR034C-A, EHD3, ENA2, HEM12, YDR053W, PST1,
EMC10, YOS9, TGL2, MAK21, LCB2, AIM7, RPS13, RTR2, PAA1, PPH3, SED1, TFB5, PDC2, AFR1, RRP1, SLU7, RLI1, UBC13, YDR095C, GIS1, MSH6, GRX3, TVP15, ARX1, YDR102C,
SPO71, TMS1, FOB1, YDR112W, YDR114C, MRPL1, APC4, VBA4, KIN1, MTC5, FIN1, MRX16, YCF1, RGP1, HPR1, MTQ2, SAN1, MKC7, TAF12, SWI5, EKI1, YDR149C, NUM1, YDR157W, SAC3,
ACL4, SEC1, TRM82, CDC37, SEC7, HSP42, SUP35, ARG82, RSM24, CSN9, SCC2, PLP1, ATC1, UPS3, SND1, YDR187C, RVB1, YDR193W, YDR203W, COQ4, MSC2, YDR209C, CPP2, GCD6, SPR28,
GTB1, HTA1, PCF11, COX20, HEM1, RTN1, LYS4, PRP42, AMD2, PRP28, MNN10, YDR250C, MET32, RMD5, HSP78, YAP6, SWM1, YDR262W, DIN7, YDR274C, YDR278C, PHM6, GCN2, ZIP1, YDR290W,
SSD1, DPL1, SUR2, ATP5, BFR2, CFT1, GPI11, RSC3, PFU1, PMT7, SUM1, TFB1, SSF2, RAD34, IPK1, OMS1, HIM1, DAD4, ASP1, UTP4, YCG1, YSP2, PEX3, GPI8, RQC1,
MRX8, MRPS28, FCF1, YDR340W, YDR344C, SVF1, MRP1, PAL1, ATP22, SBE2, YPQ2, TRP4, YDR360W, BCP1, ESC2, SEM1, ESF1, MOR1, KEI1, YPR1, FRQ1, ATP17, RGA2, YRA1, ATO3,
